MNXR130707: asparaginase

Reaction: N-Acetyl-L-aspartylhydroxamate (MNXM168462) + NH4(+) (MNXM729302) = N-Acetyl-L-asparagine (MNXM727530) + hydroxylamine (MNXM730229)
Not balanced or not checked.
EC numbers: 3.5.1.1 (asparaginase)

The same reaction in each source database:
- SABIO-RK 11679: Hydroxylamine + N-Acetyl-L-asparagine = NH3 + N-Acetyl-L-aspartylhydroxamate
